3-dehydroquinate synthase (gene AROB, UniProt C0MHD7, HMDBP12985); also called DHQS

Organism: Streptococcus equi subsp. zooepidemicus H70
EC: 4.2.3.4
Specific function: Catalyzes the conversion of 3-deoxy-D-arabino-heptulosonate 7-phosphate (DAHP) to dehydroquinate (DHQ).
Domains: DHQ_synthase (PF01761)

Pathways:
Biosynthesis of amino acids (map01230); Biosynthesis of secondary metabolites (map01110); chorismate biosynthesis; Phenylalanine, tyrosine and tryptophan biosynthesis (map00400)

Associated metabolites:
D-Erythrose

Gene Ontology:
Biological process: cellular amino acid biosynthetic process; aromatic amino acid family biosynthetic process; chorismate biosynthetic process
Cellular component: cytoplasm
Molecular function: nucleotide binding; metal ion binding; 3-dehydroquinate synthase activity

References:
PMID 19325880